CHN2 (chimerin (chimaerin) 2)
Signalling relations curated in SPIKE. Organism: Homo sapiens.

- Member of: RhoGAPs (family)
- Interacts with: ERBB3 [PMID 16273093]; SUMO2 (Y2H) [PMID 16169070, 17145710]; RAC1 [PMID 16628218]; BAG6 (IP) [PMID 16169070, 16713569]